Eps8l1 (MGI:MGI:1914675)
Organism: Mus musculus
Type: Gene Ontology causal activity model

Annotated activities:
- Eps8l1 has actin filament binding [sequence alignment: PMID 14565974]
- Eps8l1 acts causally upstream of or within Rac protein signal transduction [sequence alignment: PMID 14565974]
Other statements:
- Eps8l1 (located in ruffle) [sequence alignment: PMID 14565974]